AMP biosynthesis via de novo pathway in Azotobacter vinelandii (strain DJ / ATCC BAA-1303)

Class: Purine metabolism

Sub-pathway: AMP from IMP
Step 1 of 2: Adenylosuccinate synthetase, gene purA (Avin_07600), UniProt C1DLQ8, EC 6.3.4.4
  IMP + L-aspartate + GTP = N(6)-(1,2-dicarboxyethyl)-AMP + GDP + phosphate + 2 H(+) [RHEA:15753]
  Cofactors: Mg(2+)
  Location: Cytoplasm
  Function: Plays an important role in the de novo pathway of purine nucleotide biosynthesis. Catalyzes the first committed step in the biosynthesis of AMP from IMP.
  Evidence for the pathway: by sequence model
